3 reactions in ModelSEED biochemistry, ordered through shared intermediates.

1. H2O + NAD + L-Glutamate <=> NADH + NH3 + 2-Oxoglutarate + H+
  L-glutamate:NAD+ oxidoreductase (deaminating), rxn00182; EC 1.4.1.2, 1.4.1.3, 1.4.1.4; dG'0 8.2 +/- 1.5 kcal/mol (openTECR)
2. H2O + NADP + L-Glutamate <=> NADPH + NH3 + 2-Oxoglutarate + H+
  L-Glutamate:NADP+ oxidoreductase (deaminating), rxn00184; EC 1.4.1.3, 1.4.1.4; dG'0 8.4 +/- 0.6 kcal/mol (openTECR)
3. H2O + L-Glutamate + NAD-P-OR-NOP <=> NH3 + 2-Oxoglutarate + H+ + NADH-P-OR-NOP
  glutamate dehydrogenase [NAD(P)+], rxn19826; EC 1.4.1.3

The MetaCyc pathway above is L-glutamate biosynthesis II.
Classes: L-glutamate Biosynthesis; 4-Aminobutanoate Degradation; L-glutamine Biosynthesis; L-Ornithine Biosynthesis; L-glutamate Degradation; Other Amino Acid Biosynthesis; Amine and Polyamine Degradation; Proteinogenic Amino Acid Biosynthesis; Amino Acid Biosynthesis; Proteinogenic Amino Acid Degradation; Amino Acid Degradation; Metabolic Clusters; Degradation/Utilization/Assimilation
Contained in: GABA shunt; L-ornithine biosynthesis II; L-glutamate and L-glutamine biosynthesis
Contains: L-glutamate biosynthesis III; L-glutamate degradation I